A compound

Properties:
  Formula: C13H19ClN2
  Exact mass: 238.1237
  Mol weight: 238.7564

Classification:
  Pesticides > Obsolete pesticides > Insecticides > Acaricides

The compound described above: Chloromebuform
KEGG compound C19037

Cross-references:
  CAS: 37407-77-5
  PubChem: 124489709
  ChEBI: 82166
